# Ribonucleoside-diphosphate reductase subunit M2 (gene RRM2, UniProt P31350, HMDBP00111, locus 2p25-p24); also called Ribonucleotide reductase small chain, Ribonucleotide reductase small subunit

Organism: Homo sapiens
EC: 1.17.4.1
Location: Cytoplasm
General function: Involved in oxidoreductase activity
Specific function: Provides the precursors necessary for DNA synthesis. Catalyzes the biosynthesis of deoxyribonucleotides from the corresponding ribonucleotides. Inhibits Wnt signaling.
Domains: Ribonuc_red_sm (PF00268)

## Reactions
2'-deoxyribonucleoside diphosphate + thioredoxin disulfide + Water = ribonucleoside diphosphate + thioredoxin (experimental data)
dADP+Thioredoxin disulfide + Water = Thioredoxin + ADP (experimental data; R02017)
dGDP+Thioredoxin disulfide + Water = Guanosine diphosphate + Thioredoxin (experimental data; R02019)
dCDP+Thioredoxin disulfide + Water = Thioredoxin + CDP (experimental data; R02024)
2'-Deoxyribonucleoside diphosphate + Tryparedoxin disulfide + Water = Ribonucleoside diphosphate + Tryparedoxin (experimental data; R08363)
2'-Deoxyribonucleoside diphosphate + Trypanothione disulfide + Water = Ribonucleoside diphosphate + Trypanothione (experimental data; R08364)

## Associated metabolites
Fe2+; Uridine 5'-diphosphate; Adenosine triphosphate; Guanosine diphosphate; dCDP; ADP; dADP; CDP; Water; Cladribine (PMID 19715446, 17852710, 19576186, 16316309, 9923554); dGDP; Trypanothione disulfide; Trypanothione

## Pathways
Adenine phosphoribosyltransferase deficiency (APRT) (SMP00535); Adenosine Deaminase Deficiency (SMP00144); Adenylosuccinate Lyase Deficiency (SMP00167); AICA-Ribosiduria (SMP00168); Azathioprine Action Pathway (SMP00427); Beta Ureidopropionase Deficiency (SMP00172); Dihydropyrimidinase Deficiency (SMP00178); DNA replication (map03030); Gemcitabine Action Pathway (SMP00446); Gemcitabine Metabolism Pathway (SMP00603); Glutathione metabolism (map00480); Gout or Kelley-Seegmiller Syndrome (SMP00365); Lesch-Nyhan Syndrome (LNS) (SMP00364); Mercaptopurine Action Pathway (SMP00428); Mitochondrial DNA depletion syndrome (SMP00536); MNGIE (Mitochondrial Neurogastrointestinal Encephalopathy) (SMP00202); Molybdenum Cofactor Deficiency (SMP00203); Myoadenylate deaminase deficiency (SMP00537); p53 signaling pathway (map04115); Purine metabolism (map00230); Purine metabolism (map00230); Purine Nucleoside Phosphorylase Deficiency (SMP00210); Pyrimidine metabolism (map00240); Pyrimidine metabolism (map00240); Thioguanine Action Pathway (SMP00430); UMP Synthase Deficiency (Orotic Aciduria) (SMP00219); Xanthine Dehydrogenase Deficiency (Xanthinuria) (SMP00220); Xanthinuria type I (SMP00512); Xanthinuria type II (SMP00513)

## Gene Ontology
Biological process: deoxyribonucleoside diphosphate metabolic process; DNA replication; protein heterotetramerization; regulation of transcription involved in G1/S phase of mitotic cell cycle; nucleobase-containing small molecule interconversion; deoxyribonucleotide biosynthetic process
Cellular component: cytosol; ribonucleoside-diphosphate reductase complex; nucleoplasm
Function: cation binding; metal ion binding; binding; catalytic activity; transition metal ion binding; oxidoreductase activity; ion binding; oxidoreductase activity, acting on ch or ch2 groups; oxidoreductase activity, acting on ch or ch2 groups, disulfide as acceptor; ribonucleoside-diphosphate reductase activity
Molecular function: ribonucleoside-diphosphate reductase activity, thioredoxin disulfide as acceptor; transition metal ion binding
Process: nucleobase, nucleoside and nucleotide metabolic process; deoxyribonucleoside diphosphate metabolic process; nucleobase, nucleoside, nucleotide and nucleic acid metabolic process; cellular nitrogen compound metabolic process; nitrogen compound metabolic process; metabolic process; nucleoside diphosphate metabolic process; nucleoside phosphate metabolic process; nucleotide metabolic process; oxidation reduction

## References
PMID 14702039, PMID 15815621, PMID 15489334, PMID 18669648, PMID 19690332, PMID 18691976, PMID 17924679, PMID 18187866, PMID 19413330, PMID 16964243, PMID 1627826, PMID 11978970, PMID 17693683